Reaction: CTP + 2,3-bis-O-sesterterpanyl-sn-glycerol 1-phosphate + H(+) = diphosphate + CDP-2,3-bis-O-sesterterpanyl-sn-glycerol
Mass and charge balanced.

The same reaction in each source database:
- MetaCyc: 2,3-bis-O-sesterterpanyl-sn-glycerol 1-phosphate + CTP + H+ => CDP-2,3-bis-O-sesterterpanyl-sn-glycerol + diphosphate

Names: CDP-2,3-bis-(O-geranylgeranyl)-sn-glycerol synthase
EC numbers: 2.7.7.67 (CDP-2,3-bis-(O-geranylgeranyl)-sn-glycerol synthase)
Source identifiers: MetaCyc RXN-23122
MetaNetX MNXR199811
